Organism: Jannaschia sp. (strain CCS1)

Sub-pathway: L-arginine from L-ornithine and carbamoyl phosphate
Step 2 of 3: Argininosuccinate synthase, gene argG (Jann_0067), UniProt Q28WC8, EC 6.3.4.5
  L-citrulline + L-aspartate + ATP = 2-(N(omega)-L-arginino)succinate + AMP + diphosphate + H(+) [RHEA:10932]
  Location: Cytoplasm
  Evidence for the pathway: by sequence model
Step 3 of 3: Argininosuccinate lyase, gene argH (Jann_0497), UniProt Q28V48, EC 4.3.2.1
  2-(N(omega)-L-arginino)succinate = fumarate + L-arginine [RHEA:24020]
  Location: Cytoplasm
  Evidence for the pathway: by sequence model

Sub-pathway: N(2)-acetyl-L-ornithine from L-glutamate
Step 2 of 4: Acetylglutamate kinase, gene argB (Jann_0633), UniProt Q28UR2, EC 2.7.2.8
  N-acetyl-L-glutamate + ATP = N-acetyl-L-glutamyl 5-phosphate + ADP [RHEA:14629]
  Location: Cytoplasm
  Function: Catalyzes the ATP-dependent phosphorylation of N-acetyl-L-glutamate.
  Evidence for the pathway: by sequence model
Step 3 of 4: N-acetyl-gamma-glutamyl-phosphate reductase, gene argC (Jann_2336), UniProt Q28PV9, EC 1.2.1.38
  N-acetyl-L-glutamate 5-semialdehyde + phosphate + NADP(+) = N-acetyl-L-glutamyl 5-phosphate + NADPH + H(+) [RHEA:21588]
  Location: Cytoplasm
  Function: Catalyzes the NADPH-dependent reduction of N-acetyl-5-glutamyl phosphate to yield N-acetyl-L-glutamate 5-semialdehyde.
  Evidence for the pathway: by sequence model

Pathway: L-arginine biosynthesis (amino-acid biosynthesis) in Jannaschia sp. (strain CCS1).
